GNAI3 (guanine nucleotide binding protein (G protein), alpha inhibiting activity polypeptide 3)
Signalling relations curated in SPIKE. Organism: Homo sapiens.

Member of: G-alpha (I) (family); GNA(i) (family)
Upstream: MTNR1A activates (+) GNAI3 by physical interaction [Brydon 1999, PMID 10598579]
Interacts with: MAP3K3 (Y2H) [PMID 14743216, 17145710]; TRAF6 (Y2H) [PMID 17145710]; MTNR1A (Y2H) [PMID 17145710]; MTNR1B (Y2H) [PMID 17145710]; GNG3 (Y2H) [PMID 17145710]; RIPK3 (Y2H) [PMID 14743216, 17145710]